Trimeresurus venoms
Homo sapiens, Comparative Toxicogenomics Database, MeSH C029748

Trimeresurus venoms results in increased expression of protein:
- NEU1 (PMID 34519865)
